One subsystem of Curated model of A. baumannii ATCC 19606 (BioModels MODEL2406250008), a genome-scale metabolic model of Acinetobacter baumannii ATCC 19606 = CIP 70.34 = JCM 6841: 13 reactions and 11 genes.

1. Acetyl-CoA:carbon-dioxide ligase (ADP-forming), EC 6.4.1.2
   Acetyl-CoA + ATP + HCO3- → Malonyl-CoA + ADP + Orthophosphate  (cytoplasm)
   Genes: (PROKKA_02610 or PROKKA_01722 or PROKKA_02609 or PROKKA_00534) and (PROKKA_03741 or PROKKA_02609 or PROKKA_03601)

2. Malonyl-CoA:[acyl-carrier-protein] S-malonyltransferase, EC 2.3.1.39, 2.3.1.85, 2.3.1.86, 2.3.1.-
   Malonyl-CoA + Acyl-carrier protein ⇌ Malonyl-[acyl-carrier protein] + CoA  (cytoplasm)
   Genes: PROKKA_03248 and PROKKA_00378

3. Acyl-[acyl-carrier-protein]:malonyl-[acyl-carrier-protein] C-acyltransferase (decarboxylating), EC 2.3.1.41, 2.3.1.85, 2.3.1.86, 2.3.1.179, 2.3.1.-
   Malonyl-[acyl-carrier protein] + Acetyl-[acyl-carrier protein] ⇌ CO2 + Acyl-carrier protein + Acetoacetyl-[acp]  (cytoplasm)
   Genes: PROKKA_01021

4. Acetyl-CoA:[acyl-carrier-protein] S-acetyltransferase, EC 2.3.1.38, 2.3.1.85, 2.3.1.86, 2.3.1.-
   Acetyl-CoA + Acyl-carrier protein → Acetyl-[acyl-carrier protein] + CoA  (cytoplasm)
   Genes: PROKKA_03462

5. malonyl CoA-acyl carrier protein transacylase
   Propanoyl-CoA + Acyl-carrier protein → Propanoyl-[acyl-carrier protein] + CoA  (cytoplasm)

6. dodecanoyl-[acyl-carrier-protein]:malonyl-[acyl-carrier-protein] C-acyltransferase (decarboxylating), EC 2.3.1.41, 2.3.1.85, 2.3.1.86, 2.3.1.179, 2.3.1.-
   Malonyl-[acyl-carrier protein] + Dodecanoyl-[acyl-carrier protein] → CO2 + Acyl-carrier protein + 3-Oxotetradecanoyl-[acp]  (cytoplasm)
   Genes: PROKKA_01021

7. butyryl-[acyl-carrier protein]:malonyl-[acyl-carrier-protein] C-acyltransferase (decarboxylating), EC 2.3.1.41, 2.3.1.85, 2.3.1.86, 2.3.1.179, 2.3.1.-
   Malonyl-[acyl-carrier protein] + Butyryl-[acp] → CO2 + Acyl-carrier protein + 3-Oxohexanoyl-[acp]  (cytoplasm)
   Genes: PROKKA_01021

8. hexanoyl-[acyl-carrier protein]:malonyl-[acyl-carrier-protein] C-acyltransferase (decarboxylating), EC 2.3.1.41, 2.3.1.85, 2.3.1.86, 2.3.1.179, 2.3.1.-
   Malonyl-[acyl-carrier protein] + Hexanoyl-[acp] → CO2 + Acyl-carrier protein + 3-Oxooctanoyl-[acp]  (cytoplasm)
   Genes: PROKKA_01021

9. Octanoyl-[acyl-carrier protein]:malonyl-[acyl-carrier-protein] C-acyltransferase (decarboxylating), EC 2.3.1.41, 2.3.1.85, 2.3.1.86, 2.3.1.179, 2.3.1.-
   Malonyl-[acyl-carrier protein] + Octanoyl-[acp] → CO2 + Acyl-carrier protein + 3-Oxodecanoyl-[acp]  (cytoplasm)
   Genes: PROKKA_01021

10. Decanoyl-[acyl-carrier protein]:malonyl-[acyl-carrier-protein] C-acyltransferase (decarboxylating), EC 2.3.1.41, 2.3.1.85, 2.3.1.86, 2.3.1.179, 2.3.1.-
   Malonyl-[acyl-carrier protein] + Decanoyl-[acp] → CO2 + Acyl-carrier protein + 3-Oxododecanoyl-[acp]  (cytoplasm)
   Genes: PROKKA_01021

11. Tetradecanoyl-[acyl-carrier protein]:malonyl-[acyl-carrier-protein] C-acyltransferase (decarboxylating), EC 2.3.1.41, 2.3.1.85, 2.3.1.86, 2.3.1.179, 2.3.1.-
   Malonyl-[acyl-carrier protein] + Tetradecanoyl-[acp] → CO2 + Acyl-carrier protein + 3-Oxohexadecanoyl-[acp]  (cytoplasm)
   Genes: PROKKA_01021

12. Hexadecanoyl-[acp] + Malonyl-[acyl-carrier protein] REVERSIBLE_RXN_SIGN 3-Oxostearoyl-[acp] + Acyl-carrier protein + CO2 Hexadecanoyl-[acp] + Malonyl-[acyl-carrier protein], EC 2.3.1.41, 2.3.1.179, 2.3.1.199, 2.3.1.-
   Malonyl-[acyl-carrier protein] + Hexadecanoyl-[acp] → CO2 + Acyl-carrier protein + 3-Oxostearoyl-[acp]  (cytoplasm)
   Genes: PROKKA_01021

13. Palmitate:CoA ligase (AMP-forming), EC 6.2.1.3
   ATP + CoA + Hexadecanoic acid → Diphosphate + AMP + Palmitoyl-CoA  (cytoplasm)
   Genes: PROKKA_02813

Genes: PROKKA_02610, PROKKA_01722, PROKKA_02609, PROKKA_00534, PROKKA_03741, PROKKA_03601, PROKKA_02813, PROKKA_03462, PROKKA_03248, PROKKA_00378, PROKKA_01021

Subsystem: Fatty acid biosynthesis